SURF2: pathway-derived functional interactions
Reactome functional interaction network. Organism: Homo sapiens.

- SURF2 is acted on by [expression control] ETS2, ETV4.